iDPM21RW: Model of Dolosigranulum pigrum 83VPs KB5 (BioModels MODEL2012220003): 2-Oxocarboxylic acid metabolism - Dolosigranulum pigrum
Organism: Dolosigranulum pigrum
8 reactions and 3 genes.

reaction | equation | compartment | EC | gene rule | PMID
ACODA_1: Acetylornithine deacetylase | N2-Acetyl-L-ornithine + H2O → Acetate + L Ornithine | cytosol | 3.5.1.14, 3.5.1.16 | WP_143333712.1 | -
ORNTAC_1: Ornithine transacetylase | N2-Acetyl-L-ornithine + L-Glutamate ⇌ N-Acetyl-L-glutamate + L Ornithine | cytosol | 2.3.1.35 | - | -
ORNTAC: Ornithine transacetylase | N2-Acetyl-L-ornithine + L-Glutamate ⇌ N-Acetyl-L-glutamate + Ornithine | cytosol | 2.3.1.35 | WP_143333771.1 | -
ILETA: Isoleucine transaminase | 2-Oxoglutarate + L-Isoleucine ⇌ (S)-3-Methyl-2-oxopentanoate + L-Glutamate | cytosol | 2.6.1.42 | WP_143333687.1 | -
ACGS: N-acetylglutamate synthase | Acetyl-CoA + L-Glutamate → N-Acetyl-L-glutamate + Coenzyme A + H+ | cytosol | 2.3.1.1 | - | -
LEUTA: Leucine transaminase | 2-Oxoglutarate + L-Leucine ⇌ 4-Methyl-2-oxopentanoate + L-Glutamate | cytosol | 2.6.1.42, 2.6.1.67, 2.6.1.6 | WP_143333687.1 | -
PHETA1: Phenylalanine transaminase | 2-Oxoglutarate + L-Phenylalanine ⇌ L-Glutamate + Phenylpyruvate | cytosol | 2.6.1.42, 2.6.1.1, 2.6.1.57, 2.6.1.58, 2.6.1.5, 2.6.1.9 | - | -
VALTA: Valine transaminase | 2-Oxoglutarate + L-Valine ⇌ 3-Methyl-2-oxobutanoate + L-Glutamate | cytosol | 2.6.1.42, 2.6.1.6 | WP_143333687.1 | -